# zona pellucida glycoprotein
Organism: Homo sapiens
Source: HGNC, functional category of intercellular communication
Parent category: ecm

Members (4):
1. ZP1, ZP2, ZP3, ZP4